Reaction catalysed:
- (2-aminoethyl)phosphonate + CTP = CMP-(2-aminoethyl)phosphonate + diphosphate
Rhea reactions: (2-aminoethyl)phosphonate + CTP = CMP-(2-aminoethyl)phosphonate + diphosphate (RHEA:63448)
Cofactors recorded on its proteins: Mg(2+) (2), Zn(2+) (1), pyridoxal 5'-phosphate (1)
Pathways recorded on its proteins:
- Phosphorus metabolism; phosphonate biosynthesis (2)

Swiss-Prot proteins (2 in 2 organisms):
- Lancefieldella rimae (strain ATCC 49626 / DSM 7090 / CCUG 31168 / NBRC 15546 / VPI D140H-11A) (Atopobium rimae): pntC (B9CM12)
- Treponema denticola (strain ATCC 35405 / DSM 14222 / CIP 103919 / JCM 8153 / KCTC 15104): pntC (Q73MU2)

This is EC 2.7.7.107, (2-aminoethyl)phosphonate cytidylyltransferase.
Class: Transferases (EC 2.-.-.-) > Transferring phosphorus-containing groups (EC 2.7.-.-) > Nucleotidyltransferases (EC 2.7.7.-)
Comments:
- This bacterial enzyme activates (2-aminoethyl)phosphonate for incorporation into cell wall phosphonoglycans and phosphonolipids, much like EC 2.7.7.15 activates phosphocholine for the same purpose.
